Pathway figure: Original figure representing how the rising oxidative stress and accumulation of ROS or the presence of bioactivators molecules triggers the Nrf2-Keap1 signaling pathway
Paper: Flavolignans from Silymarin as Nrf2 Bioactivators and Their Therapeutic Applications. Nancy Vargas-Mendoza, et al. Biomedicines. 2020 May;8(5):122. PMC7277158, F2
Automatic matches of the figure's words to Homo sapiens gene names (unchecked): CUL3, KEAP1

Caption: Original figure representing how the rising oxidative stress and accumulation of ROS or the presence of bioactivators molecules triggers the Nrf2-Keap1 signaling pathway. Under homeostatic conditions, Nfr2 is bound to Keap1 through the DLG and EGTE motifs in the Neh2 domain of Nrf2 by means of the ubiquitin ligase complex Cullin (Cul)3-RING-box protein (Rbx)1 (Cul3). Nrf2 is ubiquitinized due to its rapid proteosomal degradation. The electrophilic molecules produce the oxidation of the cysteine residues in Keap1, favoring its conformational change; consequently, ubiquitination is impaired and Nrf2 dissociates itself from the inhibitor complex. Nrf2 accumulates and is maintained transcriptionally active as it proceeds into the nucleus. It futher heterodimerizes with small musculo-aponeurotic fibrosarcoma proteins (sMaf), bonding in a specific DNA sequence denominated the antioxidant response element (ARE), inducing the expression of cytoprotector genes to increase cellular defense: the elimination of ROS; the gluthathione (GSH), and NADPH synthesis, and the expression of phase-II detoxifyng enzymes.
